# HCRTR2
Type: protein
Organism: Homo sapiens
Identifier: O43614
Protein name: Orexin receptor type 2

Curated causal relations that act on it:
1. HCRT (Hypocretin neuropeptide precursor) up-regulates HCRTR2 by binding.
  Evidence (PMID 9491897; Homo sapiens): Identification and initial biological characterization of two orexins as well as their two receptors
2. Orexin A (small molecule) up-regulates the activity of HCRTR2 by chemical activation.
  Evidence (PMID 31160049; Homo sapiens, HEK-293A cell; Ligand-GPCR dataset): Here we systematically quantified ligand-induced interactions between 148 GPCRs and all 11 unique G alpha subunit C-termini. For each receptor, we probed chimeric G alpha subunit activation via a transforming growth factor-alpha (TGF alpha) shedding response in HEK293 cells lacking endogenous Gq/11- and G12/13- signaling.   We defined positive coupling if any member of the subfamily scored LogRAi ≥ -1 and negative coupling if all of the members scored LogRAi < -1 (Figure 3A-B). ROC analysis gives AUC = 0.78 (Figure S4A) when considering high-confidence known coupling data and suggested a threshold of LogRAi ≥ -1.0 for defining true couplings.   The score associated to this interaction has a LogRAi ≥ -1.0.